A human signalling or metabolic network element (an asterisk marks a variant)

Definition:
AgRP -| (MC3R,MC4R) -> GNAS -> ADCY

Steps:
1. AgRP (AGRP) inhibits (MC3R,MC4R).
2. (MC3R,MC4R) activates GNAS.
3. GNAS activates ADCY (ADCY1, ADCY2, ADCY3, ADCY4, ADCY5, ADCY6, ADCY7, ADCY8, ADCY9).

Genes:
* AGRP; agouti related neuropeptide (GeneID 181)
* MC3R; melanocortin 3 receptor (GeneID 4159)
* MC4R; melanocortin 4 receptor (GeneID 4160)
* GNAS; GNAS complex locus (GeneID 2778)
* ADCY1; adenylate cyclase 1 (GeneID 107)
* ADCY2; adenylate cyclase 2 (GeneID 108)
* ADCY3; adenylate cyclase 3 (GeneID 109)
* ADCY4; adenylate cyclase 4 (GeneID 196883)
* ADCY5; adenylate cyclase 5 (GeneID 111)
* ADCY6; adenylate cyclase 6 (GeneID 112)
* ADCY7; adenylate cyclase 7 (GeneID 113)
* ADCY8; adenylate cyclase 8 (GeneID 114)
* ADCY9; adenylate cyclase 9 (GeneID 115)

Name of this network: Melanocortin receptor signaling, AgRP
KEGG network element N01914, Homo sapiens
Type: Reference

Network maps:
* Neuroactive ligand signaling (nt06544)

Pathways:
* Neuroactive ligand signaling (hsa04082)

References:
* Caruso V et al. Synaptic changes induced by melanocortin signalling. Nat Rev Neurosci 15:98-110 (2014) doi:10.1038/nrn3657
* Butler AA et al. A Life without Hunger: The Ups (and Downs) to Modulating Melanocortin-3 Receptor Signaling. Front Neurosci 11:128 (2017) doi:10.3389/fnins.2017.00128
